Pathway: IMP biosynthesis via de novo pathway
Organism: Corynebacterium jeikeium (strain K411)

Class: Purine metabolism

Sub-pathway: N(2)-formyl-N(1)-(5-phospho-D-ribosyl)glycinamide from N(1)-(5-phospho-D-ribosyl)glycinamide (formate route)
Step 1 of 1: Formate-dependent phosphoribosylglycinamide formyltransferase, gene purT (jk0239), UniProt Q4JXR6, EC 6.3.1.21
  N(1)-(5-phospho-beta-D-ribosyl)glycinamide + formate + ATP => N(2)-formyl-N(1)-(5-phospho-beta-D-ribosyl)glycinamide + ADP + phosphate + H(+) [RHEA:24829]
  Function: Involved in the de novo purine biosynthesis. Catalyzes the transfer of formate to 5-phospho-ribosyl-glycinamide (GAR), producing 5-phospho-ribosyl-N-formylglycinamide (FGAR). Formate is provided by PurU via hydrolysis of 10-formyl-tetrahydrofolate.
  Evidence for the pathway: by sequence model

Sub-pathway: 5-amino-1-(5-phospho-D-ribosyl)imidazole from N(2)-formyl-N(1)-(5-phospho-D-ribosyl)glycinamide
Step 1 of 2: Phosphoribosylformylglycinamidine synthase subunit PurL, gene purL (jk0355), UniProt Q4JXF0, EC 6.3.5.3
  N(2)-formyl-N(1)-(5-phospho-beta-D-ribosyl)glycinamide + L-glutamine + ATP + H2O = 2-formamido-N(1)-(5-O-phospho-beta-D-ribosyl)acetamidine + L-glutamate + ADP + phosphate + H(+) [RHEA:17129]
  Location: Cytoplasm
  Function: Part of the phosphoribosylformylglycinamidine synthase complex involved in the purines biosynthetic pathway. Catalyzes the ATP-dependent conversion of formylglycinamide ribonucleotide (FGAR) and glutamine to yield formylglycinamidine ribonucleotide (FGAM) and glutamate. The FGAM synthase complex is composed of three subunits. PurQ produces an ammonia molecule by converting glutamine to glutamate. PurL transfers the ammonia molecule to FGAR to form FGAM in an ATP-dependent manner. PurS interacts with PurQ and PurL and is thought to assist in the transfer of the ammonia molecule from PurQ to PurL.
  Evidence for the pathway: by sequence model
Step 1 of 2: Phosphoribosylformylglycinamidine synthase subunit PurQ, gene purQ (jk0354), UniProt Q4JXF1, EC 6.3.5.3, 3.5.1.2
  N(2)-formyl-N(1)-(5-phospho-beta-D-ribosyl)glycinamide + L-glutamine + ATP + H2O = 2-formamido-N(1)-(5-O-phospho-beta-D-ribosyl)acetamidine + L-glutamate + ADP + phosphate + H(+) [RHEA:17129]
  L-glutamine + H2O = L-glutamate + NH4(+) [RHEA:15889]
  Location: Cytoplasm
  Function: Part of the phosphoribosylformylglycinamidine synthase complex involved in the purines biosynthetic pathway. Catalyzes the ATP-dependent conversion of formylglycinamide ribonucleotide (FGAR) and glutamine to yield formylglycinamidine ribonucleotide (FGAM) and glutamate. The FGAM synthase complex is composed of three subunits. PurQ produces an ammonia molecule by converting glutamine to glutamate. PurL transfers the ammonia molecule to FGAR to form FGAM in an ATP-dependent manner. PurS interacts with PurQ and PurL and is thought to assist in the transfer of the ammonia molecule from PurQ to PurL.
  Evidence for the pathway: by sequence model
